Glycerophospholipid Metabolism

Organism: Mycoplasma genitalium G37
Source: MgenCyc 16.0

Identifier: GLYCEROPHOSPHOLIPID_METBOLISM
Pathway class: Pathway

Reaction steps:
1. CTP [c] + hydrogen ion [c] + 1,2-didodecanoyl-sn-glycerol 3-phosphate [m] <=> CDP-1,2-didodecanoylglycerol [m] + diphosphate [c] (EC 2.7.7.41; CdsA1)
   enzyme: CDP-diacylglycerol synthetase (n-C12:0), encoded by phosphatidate cytidylyltransferase (MG_437); located in m
2. CTP [c] + hydrogen ion [c] + 1,2-ditetradecanoyl-sn-glycerol 3-phosphate [m] <=> CDP-1,2-ditetradecanoylglycerol [m] + diphosphate [c] (EC 2.7.7.41; CdsA2)
   enzyme: CDP-diacylglycerol synthetase (n-C14:0), encoded by phosphatidate cytidylyltransferase (MG_437); located in m
3. CTP [c] + hydrogen ion [c] + 1,2-ditetradec-7-enoyl-sn-glycerol 3-phosphate [m] <=> CDP-1,2-ditetradec-7-enoylglycerol [m] + diphosphate [c] (EC 2.7.7.41; CdsA3)
   enzyme: CDP-diacylglycerol synthetase (n-C14:1), encoded by phosphatidate cytidylyltransferase (MG_437); located in m
4. CTP [c] + hydrogen ion [c] + 1,2-dihexadecanoyl-sn-glycerol 3-phosphate [m] <=> CDP-1,2-dihexadecanoylglycerol [m] + diphosphate [c] (EC 2.7.7.41; CdsA4)
   enzyme: CDP-diacylglycerol synthetase (n-C16:0), encoded by phosphatidate cytidylyltransferase (MG_437); located in m
5. CTP [c] + hydrogen ion [c] + 1,2-dihexadec-9-enoyl-sn-glycerol 3-phosphate [m] <=> CDP-1,2-dihexadec-9-enoylglycerol [m] + diphosphate [c] (EC 2.7.7.41; CdsA5)
   enzyme: CDP-diacylglycerol synthetase (n-C16:1), encoded by phosphatidate cytidylyltransferase (MG_437); located in m
6. CTP [c] + hydrogen ion [c] + 1,2-dioctadecanoyl-sn-glycerol 3-phosphate [m] <=> CDP-1,2-dioctadecanoylglycerol [m] + diphosphate [c] (EC 2.7.7.41; CdsA6)
   enzyme: CDP-diacylglycerol synthetase (n-C18:0), encoded by phosphatidate cytidylyltransferase (MG_437); located in m
7. CTP [c] + hydrogen ion [c] + 1,2-dioctadec-11-enoyl-sn-glycerol 3-phosphate [m] <=> CDP-1,2-dioctadec-11-enoylglycerol [m] + diphosphate [c] (EC 2.7.7.41; CdsA7)
   enzyme: CDP-diacylglycerol synthetase (n-C18:1), encoded by phosphatidate cytidylyltransferase (MG_437); located in m
8. 2 Phosphatidylglycerol (dihexadecanoyl, n-C16:0) [m] <=> cardiolipin (tetrahexadecanoyl, n-C16:0) [m] + glycerol [c] (Cls1)
   no enzyme is linked to this step in the database
9. 2 Phosphatidylglycerol (dihexadec-9-enoyl, n-C16:1) [m] <=> cardiolipin (tetrahexadec-9-enoyl, n-C16:1) [m] + glycerol [c] (Cls2)
   no enzyme is linked to this step in the database
10. 2 Phosphatidylglycerol (dioctadec-11-enoyl, n-C18:1) [m] <=> cardiolipin (tetraoctadec-11-enoyl, n-C18:1) [m] + glycerol [c] (Cls3)
   no enzyme is linked to this step in the database
11. sn-Glycero-3-phosphocholine [c] + water [c] => choline [c] + Glycerol 3-phosphate [c] (EC 3.1.4.46; GlpQ1)
   enzyme: Glycerophosphodiester phosphodiesterase (Glycerophosphocholine), encoded by glycerophosphoryl diester phosphodiesterase (MG_293); located in c
12. sn-Glycero-3-phosphoethanolamine [c] + water [c] => ethanolamine [c] + Glycerol 3-phosphate [c] + hydrogen ion [c] (EC 3.1.4.46; GlpQ2)
   enzyme: Glycerophosphodiester phosphodiesterase (Glycerophosphoethanolamine), encoded by glycerophosphoryl diester phosphodiesterase (MG_293); located in c
13. Glycerophosphoserine [c] + water [c] => Glycerol 3-phosphate [c] + L-Serine [c] (EC 3.1.4.46; GlpQ3)
   enzyme: Glycerophosphodiester phosphodiesterase (Glycerophosphoserine), encoded by glycerophosphoryl diester phosphodiesterase (MG_293); located in c
14. Glycerophosphoglycerol [c] + water [c] => glycerol [c] + Glycerol 3-phosphate [c] (EC 3.1.4.46; GlpQ4)
   enzyme: Glycerophosphodiester phosphodiesterase (Glycerophosphoglycerol), encoded by glycerophosphoryl diester phosphodiesterase (MG_293); located in c
15. sn-Glycero-3-phospho-1-inositol [c] + water [c] => Glycerol 3-phosphate [c] + myo-inositol [c] (EC 3.1.4.46; GlpQ5)
   enzyme: Glycerophosphodiester phosphodiesterase (Glycerophosphoinositol), encoded by glycerophosphoryl diester phosphodiesterase (MG_293); located in c
16. sn-Glycero-3-phosphocholine [c] + water [c] => choline [c] + Glycerol 3-phosphate [c] (EC 3.1.4.46; MG385r1)
   enzyme: Glycerophosphodiester phosphodiesterase (Glycerophosphocholine), encoded by glycerophosphoryl diester phosphodiesterase family protein (MG_385); located in c
17. sn-Glycero-3-phosphoethanolamine [c] + water [c] => ethanolamine [c] + Glycerol 3-phosphate [c] + hydrogen ion [c] (EC 3.1.4.46; MG385r2)
   enzyme: Glycerophosphodiester phosphodiesterase (Glycerophosphoethanolamine), encoded by glycerophosphoryl diester phosphodiesterase family protein (MG_385); located in c
18. Glycerophosphoserine [c] + water [c] => Glycerol 3-phosphate [c] + L-Serine [c] (EC 3.1.4.46; MG385r3)
   enzyme: Glycerophosphodiester phosphodiesterase (Glycerophosphoserine), encoded by glycerophosphoryl diester phosphodiesterase family protein (MG_385); located in c
19. Glycerophosphoglycerol [c] + water [c] => glycerol [c] + Glycerol 3-phosphate [c] (EC 3.1.4.46; MG385r4)
   enzyme: Glycerophosphodiester phosphodiesterase (Glycerophosphoglycerol), encoded by glycerophosphoryl diester phosphodiesterase family protein (MG_385); located in c
20. sn-Glycero-3-phospho-1-inositol [c] + water [c] => Glycerol 3-phosphate [c] + myo-inositol [c] (EC 3.1.4.46; MG385r5)
   enzyme: Glycerophosphodiester phosphodiesterase (Glycerophosphoinositol), encoded by glycerophosphoryl diester phosphodiesterase family protein (MG_385); located in c
21. water [c] + Phosphatidylglycerophosphate (dihexadecanoyl, n-C16:0) [m] => Phosphatidylglycerol (dihexadecanoyl, n-C16:0) [m] + phosphate [c] (EC 3.1.3.27; PgpA1)
   no enzyme is linked to this step in the database
22. water [c] + Phosphatidylglycerophosphate (dihexadec-9-enoyl, n-C16:1) [m] => Phosphatidylglycerol (dihexadec-9-enoyl, n-C16:1) [m] + phosphate [c] (EC 3.1.3.27; PgpA2)
   no enzyme is linked to this step in the database
23. water [c] + Phosphatidylglycerophosphate (dioctadec-11-enoyl, n-C18:1) [m] => Phosphatidylglycerol (dioctadec-11-enoyl, n-C18:1) [m] + phosphate [c] (EC 3.1.3.27; PgpA3)
   no enzyme is linked to this step in the database
24. CDP-1,2-dihexadecanoylglycerol [m] + Glycerol 3-phosphate [c] <=> CMP [c] + 2 hydrogen ion [c] + Phosphatidylglycerophosphate (dihexadecanoyl, n-C16:0) [m] (EC 2.7.8.5; PgsA1)
   enzyme: Phosphatidylglycerol synthase (n-C16:0), encoded by CDP-diacylglycerol--glycerol-3-phosphate 3-phosphatidyltransferase (MG_114); located in m
25. CDP-1,2-dihexadec-9-enoylglycerol [m] + Glycerol 3-phosphate [c] <=> CMP [c] + 2 hydrogen ion [c] + Phosphatidylglycerophosphate (dihexadec-9-enoyl, n-C16:1) [m] (EC 2.7.8.5; PgsA2)
   enzyme: Phosphatidylglycerol synthase (n-C16:1), encoded by CDP-diacylglycerol--glycerol-3-phosphate 3-phosphatidyltransferase (MG_114); located in m
26. CDP-1,2-dioctadec-11-enoylglycerol [m] + Glycerol 3-phosphate [c] <=> CMP [c] + 2 hydrogen ion [c] + Phosphatidylglycerophosphate (dioctadec-11-enoyl, n-C18:1) [m] (EC 2.7.8.5; PgsA3)
   enzyme: Phosphatidylglycerol synthase (n-C18:1), encoded by CDP-diacylglycerol--glycerol-3-phosphate 3-phosphatidyltransferase (MG_114); located in m
27. 1-dodecanoyl-sn-glycerol 3-phosphate [c] + Dodecanoyl-ACP (n-C12:0ACP) [c] => holo acyl carrier protein [c] + 1,2-didodecanoyl-sn-glycerol 3-phosphate [m] (EC 2.3.1.51; PlsC1)
   enzyme: 1-tetradecanoyl-sn-glycerol 3-phosphate O-acyltransferase (n-C12:0), encoded by 1-acyl-sn-glycerol-3-phosphate acyltransferase, putative (MG_212); located in m
28. Myristoyl-ACP (n-C14:0ACP) [c] + 1-tetradecanoyl-sn-glycerol 3-phosphate [c] => holo acyl carrier protein [c] + 1,2-ditetradecanoyl-sn-glycerol 3-phosphate [m] (EC 2.3.1.51; PlsC2)
   enzyme: 1-tetradecanoyl-sn-glycerol 3-phosphate O-acyltransferase (n-C14:0), encoded by 1-acyl-sn-glycerol-3-phosphate acyltransferase, putative (MG_212); located in m
29. cis-tetradec-7-enoyl-[acyl-carrier protein] (n-C14:1) [c] + 1-tetradec-7-enoyl-sn-glycerol 3-phosphate [c] => holo acyl carrier protein [c] + 1,2-ditetradec-7-enoyl-sn-glycerol 3-phosphate [m] (EC 2.3.1.51; PlsC3)
   enzyme: 1-tetradec-7-enoyl-sn-glycerol 3-phosphate O-acyltransferase (n-C14:1), encoded by 1-acyl-sn-glycerol-3-phosphate acyltransferase, putative (MG_212); located in m
30. 2 hydrogen ion [c] + 1-hexadec-9-enoyl-sn-glycerol 3-phosphate [c] + Palmitoyl-ACP (n-C16:0ACP) [c] => holo acyl carrier protein [c] + 1,2-dihexadecanoyl-sn-glycerol 3-phosphate [m] (EC 2.3.1.51; PlsC4)
   enzyme: 1-hexadecanoyl-sn-glycerol 3-phosphate O-acyltransferase (n-C16:0), encoded by 1-acyl-sn-glycerol-3-phosphate acyltransferase, putative (MG_212); located in m
31. 1-hexadecanoyl-sn-glycerol 3-phosphate [c] + cis-hexadec-9-enoyl-[acyl-carrier protein] (n-C16:1) [c] => 2 hydrogen ion [c] + holo acyl carrier protein [c] + 1,2-dihexadec-9-enoyl-sn-glycerol 3-phosphate [m] (EC 2.3.1.51; PlsC5)
   enzyme: 1-hexadec-7-enoyl-sn-glycerol 3-phosphate O-acyltransferase (n-C16:1), encoded by 1-acyl-sn-glycerol-3-phosphate acyltransferase, putative (MG_212); located in m
32. Octadecanoyl-ACP (n-C18:0ACP) [c] + 1-octadecanoyl-sn-glycerol 3-phosphate [c] => holo acyl carrier protein [c] + 1,2-dioctadecanoyl-sn-glycerol 3-phosphate [m] (EC 2.3.1.51; PlsC6)
   enzyme: 1-octadecanoyl-sn-glycerol 3-phosphate O-acyltransferase (n-C18:0), encoded by 1-acyl-sn-glycerol-3-phosphate acyltransferase, putative (MG_212); located in m
33. cis-octadec-11-enoyl-[acyl-carrier protein] (n-C18:1) [c] + 1-octadec-11-enoyl-sn-glycerol 3-phosphate [c] => holo acyl carrier protein [c] + 1,2-dioctadec-11-enoyl-sn-glycerol 3-phosphate [m] (EC 2.3.1.51; PlsC7)
   enzyme: 1-octadec-7-enoyl-sn-glycerol 3-phosphate O-acyltransferase (n-C18:1), encoded by 1-acyl-sn-glycerol-3-phosphate acyltransferase, putative (MG_212); located in m
34. Glycerol 3-phosphate [c] + Dodecanoyl-ACP (n-C12:0ACP) [c] => 1-dodecanoyl-sn-glycerol 3-phosphate [c] + hydrogen ion [c] + holo acyl carrier protein [c] (EC 2.3.1.15; PlsX1)
   enzyme: glycerol-3-phosphate acyltransferase (C12:0), encoded by fatty acid/phospholipid synthesis protein PlsX (MG_368); located in c
35. Glycerol 3-phosphate [c] + Myristoyl-ACP (n-C14:0ACP) [c] => hydrogen ion [c] + holo acyl carrier protein [c] + 1-tetradecanoyl-sn-glycerol 3-phosphate [c] (EC 2.3.1.15; PlsX2)
   enzyme: glycerol-3-phosphate acyltransferase (C14:0), encoded by fatty acid/phospholipid synthesis protein PlsX (MG_368); located in c
36. Glycerol 3-phosphate [c] + cis-tetradec-7-enoyl-[acyl-carrier protein] (n-C14:1) [c] => hydrogen ion [c] + holo acyl carrier protein [c] + 1-tetradec-7-enoyl-sn-glycerol 3-phosphate [c] (EC 2.3.1.15; PlsX3)
   enzyme: glycerol-3-phosphate acyltransferase (C14:1), encoded by fatty acid/phospholipid synthesis protein PlsX (MG_368); located in c
37. Glycerol 3-phosphate [c] + Palmitoyl-ACP (n-C16:0ACP) [c] => 3 hydrogen ion [c] + 1-hexadec-9-enoyl-sn-glycerol 3-phosphate [c] + holo acyl carrier protein [c] (EC 2.3.1.15; PlsX4)
   enzyme: glycerol-3-phosphate acyltransferase (C16:0), encoded by fatty acid/phospholipid synthesis protein PlsX (MG_368); located in c
38. Glycerol 3-phosphate [c] + hydrogen ion [c] + cis-hexadec-9-enoyl-[acyl-carrier protein] (n-C16:1) [c] => 1-hexadecanoyl-sn-glycerol 3-phosphate [c] + holo acyl carrier protein [c] (EC 2.3.1.15; PlsX5)
   enzyme: glycerol-3-phosphate acyltransferase (C16:1), encoded by fatty acid/phospholipid synthesis protein PlsX (MG_368); located in c
39. Glycerol 3-phosphate [c] + Octadecanoyl-ACP (n-C18:0ACP) [c] => hydrogen ion [c] + holo acyl carrier protein [c] + 1-octadecanoyl-sn-glycerol 3-phosphate [c] (EC 2.3.1.15; PlsX6)
   enzyme: glycerol-3-phosphate acyltransferase (C18:0), encoded by fatty acid/phospholipid synthesis protein PlsX (MG_368); located in c
40. Glycerol 3-phosphate [c] + cis-octadec-11-enoyl-[acyl-carrier protein] (n-C18:1) [c] => hydrogen ion [c] + holo acyl carrier protein [c] + 1-octadec-11-enoyl-sn-glycerol 3-phosphate [c] (EC 2.3.1.15; PlsX7)
   enzyme: glycerol-3-phosphate acyltransferase (C18:1), encoded by fatty acid/phospholipid synthesis protein PlsX (MG_368); located in c

Genes (6): phosphatidate cytidylyltransferase, glycerophosphoryl diester phosphodiesterase, glycerophosphoryl diester phosphodiesterase family protein, CDP-diacylglycerol--glycerol-3-phosphate 3-phosphatidyltransferase, 1-acyl-sn-glycerol-3-phosphate acyltransferase, putative, fatty acid/phospholipid synthesis protein PlsX
